# Fcgr1
Organism: Mus musculus
Protein name: High affinity immunoglobulin gamma Fc receptor I

Ligands in cell-cell communication lists:
- Hrg (Histidine-rich glycoprotein): listed by Baccin 2020, ConnectomeDB2025, Skelly 2018; inferred from the human pair; secreted ligand; curators' verdict: not expressed; PMID 10421785
- Crp (C-reactive protein): listed by CellTalkDB, ConnectomeDB2025; inferred from the human pair; PMID 17182593, 18412163, 33790888
- A0A0R4J039: listed by OmniPath ligrecextra; PMID 10421785